Nischarin (gene NISCH, UniProt Q9Y2I1, HMDBP12334); also called Imidazoline receptor 1, Imidazoline receptor antisera-selected protein, Imidazoline-1 receptor, Imidazoline-1 receptor candidate protein, I-1, IR1, hIRAS, I1R, I-1 receptor candidate protein, I1R candidate protein

Organism: Homo sapiens
Specific function: Acts either as the functional imidazoline-1 receptor (I1R) candidate or as a membrane-associated mediator of the I1R signaling. Binds numerous imidazoline ligands that induces initiation of cell-signaling cascades triggering to cell survival, growth and migration. Its activation by the agonist rilmenidine induces an increase in phosphorylation of mitogen-activated protein kinases MAPK1 and MAPK3 in rostral ventrolateral medulla (RVLM) neurons that exhibited rilmenidine-evoked hypotension (By similarity). Blocking its activation with efaroxan abolished rilmenidine-induced mitogen-activated protein kinase phosphorylation in RVLM neurons (By similarity). Acts as a modulator of Rac-regulated signal transduction pathways (By similarity). Suppresses Rac1-stimulated cell migration by interacting with PAK1 and inhibiting its kinase activity (By similarity). Also blocks Pak-independent Rac signaling by interacting with RAC1 and inhibiting Rac1-stimulated NF-kB response element and cyclin D1 promoter activation (By similarity). Inhibits also LIMK1 kinase activity by reducing LIMK1 'Tyr-508' phosphorylation (By similarity). Inhibits Rac-induced cell migration and invasion in breast and colon epithelial cells (By similarity). Inhibits lamellipodia formation, when overexpressed (By similarity). Plays a role in protection against apoptosis. Involved in association with IRS4 in the enhancement of insulin activation of MAPK1 and MAPK3. When overexpressed, induces a redistribution of cell surface ITGA5 integrin to intracellular endosomal structures.
Domains: PX (PF00787)

Associated metabolites
Imidazoline; Cyclin D1; Efaroxan; Rilmenidine

Gene Ontology
Biological process: norepinephrine secretion; actin cytoskeleton organization; Rac protein signal transduction; regulation of synaptic transmission, GABAergic; apoptotic process; glucose metabolic process; negative regulation of cell migration; regulation of blood pressure
Cellular component: nucleoplasm; cytosol; cytoplasm; plasma membrane; membrane; recycling endosome; intercellular bridge; microtubule cytoskeleton; early endosome; intracellular membrane-bounded organelle
Molecular function: identical protein binding; integrin binding; phosphatidylinositol binding; protein kinase binding

References
PMID 14702039, PMID 15489334, PMID 19690332, PMID 19413330, PMID 17974005, PMID 16641997, PMID 10231032, PMID 11912194, PMID 23186163, PMID 21269460, PMID 10882231, PMID 15028621, PMID 9851558, PMID 15028619, PMID 12868002, PMID 15475348, PMID 23572524